Reaction: (9Z)-octadecenoate (MNXM1364393) + Lysophosphatidylcholine (homo sapiens, C18:2) (MNXM146584) = Phosphatidylcholine (homo sapiens, C18:2, C18:1) (MNXM147596) + H2O (WATER)
Not balanced or not checked.
Compounds:
- (9Z)-octadecenoate (MNXM1364393; chebi:30823), C18H33O2, charge -1, SMILES CCCCCCCC/C=C\CCCCCCCC(=O)[O-]
- Lysophosphatidylcholine (homo sapiens, C18:2) (MNXM146584; biggM:lpchol_hs_18_2)
- Phosphatidylcholine (homo sapiens, C18:2, C18:1) (MNXM147596; biggM:pchol_hs_18_2_18_1)
- H2O (WATER; mnx:WATER), H2O, charge 0, SMILES [H]O[H]

The same reaction in each source database:
- BiGG: H+ + Octadecenoate (n-C18:1) + Lysophosphatidylcholine (homo sapiens, C18:2) = H2O H2O + Phosphatidylcholine (homo sapiens, C18:2, C18:1)

Names: Phospholipase A2 (C18:2,C18:1)

Source identifiers: BiGG PLA2_2_18_2_18_1
MetaNetX MNXR102892
